MFAP5 (microfibrillar associated protein 5)
Signalling relations curated in SPIKE. Organism: Homo sapiens.

- Interacts with: FBLN1 (IP) [PMID 16713569]